A lipid-related gene of Caenorhabditis elegans (LIPID MAPS Proteome Database).

Catalytic Activity: 1-phosphatidyl-1D-myo-inositol 4,5- bisphosphate + H(2)O = 1D-myo-inositol 1,4,5-trisphosphate + diacylglycerol.
Similarity: Contains 1 C2 domain.
Similarity: Contains 1 PH domain.
Similarity: Contains 1 PI-PLC X-box domain.
Similarity: Contains 1 PI-PLC Y-box domain.
Similarity: Contains C2 domain.
Similarity: Contains Cdomain.
Similarity: Contains PH domain.
Similarity: Contains PI-PLC X-box domain.
Similarity: Contains PI-PLC Y-box domain.
GO function: phosphatidylinositol phospholipase C activity (IEA); signal transducer activity (IEA)
GO process: intracellular signal transduction (IEA); phospholipid catabolic process (IEA)
Domains: C2 domain; PLC-like phosphodiesterase, TIM beta/alpha-barrel domain; Phosphatidylinositol-4, 5-bisphosphate phosphodiesterase gamma; Phosphoinositide phospholipase C family; Phospholipase C, phosphatidylinositol-specific , X domain; Phospholipase C, phosphatidylinositol-specific, Y domain; Phospholipase C, phosphoinositol-specific, EF-hand-like; Pleckstrin homology domain; Pleckstrin homology-like domain; SH2 domain; SH3_domain

The entry described above is plc-3, Protein PLC-3 (Caenorhabditis elegans).